A human gene variant entry

[Variations]
- mutations; OmimVar: 607306

[Networks]
- Steroid hormone biosynthesis (nt06019)

[Diseases]
- 46,XY disorder of sex development due to testosterone secretion defect (H00608)

This variant is SRD5A2 deficiency.
KEGG variant 6716v1, Homo sapiens
Type: Loss of function
Gene: SRD5A2  steroid 5 alpha-reductase 2

[References]
- Cai LQ et al. 5 alpha-reductase-2 gene mutations in the Dominican Republic. J Clin Endocrinol Metab 81:1730-5 (1996) PMID:8626825
